KLC1 (kinesin light chain 1)
Signalling relations curated in SPIKE. Organism: Homo sapiens.

- Interacts with: COPS5 (IP) [PMID 16713569]; SFN [PMID 15778465]; YWHAG (Y2H) [PMID 17145710, 17353931]; YWHAZ (Y2H) [PMID 17145710, 17353931]; YWHAB (Y2H) [PMID 15324660, 17145710, 17353931]; LRSAM1 (IP) [PMID 16169070, 16713569]